MNXR145104: gdp mannosyl phosphate transferase

Reaction: GDP + (E,E,E,E,E,E,E,Z,Z) decaprenyl mannose phosphate = GDP-alpha-D-mannose + (E,E,E,E,E,E,E,Z,Z) decaprenyl phosphate
Not balanced or not checked.
Compounds:
- GDP (MNXM1103285; chebi:58189), C10H12N5O11P2, charge -3, SMILES NC1=NC2=C(N=CN2[C@@H]2O[C@H](COP(=O)([O-])OP(=O)([O-])[O-])[C@@H](O)[C@H]2O)C(=O)N1
- (E,E,E,E,E,E,E,Z,Z) decaprenyl mannose phosphate (MNXM5384; biggM:decdman1p_tb)
- GDP-alpha-D-mannose (MNXM1104188; chebi:57527), C16H23N5O16P2, charge -2, SMILES NC1=NC2=C(N=CN2[C@@H]2O[C@H](COP(=O)([O-])OP(=O)([O-])O[C@H]3O[C@H](CO)[C@@H](O)[C@H](O)[C@@H]3O)[C@@H](O)[C@H]2O)C(=O)N1
- (E,E,E,E,E,E,E,Z,Z) decaprenyl phosphate (MNXM733080; seedM:cpd15941)

The same reaction in each source database:
- ModelSEED rxn10751 (gdp mannosyl phosphate transferase; GMT1): GDP-mannose + (E,E,E,E,E,E,E,Z,Z) decaprenyl phosphate = GDP + (E,E,E,E,E,E,E,Z,Z) decaprenyl mannose phosphate
